# UDP-alpha-D-glucose:cyanidin 3-O-glucoside 2''-O-glucosyltransferase
KEGG reaction R07878

## Equation
Cyanidin 3-O-glucoside + UDP-glucose <=> Cyanidin 3-O-sophoroside + UDP

## Compounds
- UDP (C00015, C9H14N2O12P2)
- UDP-glucose (C00029, C15H24N2O17P2)
- Cyanidin 3-O-glucoside (C08604, C21H21O11)
- Cyanidin 3-O-sophoroside (C16306, C27H31O16)

## Substrate-product pairs
- UDP / UDP-glucose (RC00005)
- Cyanidin 3-O-glucoside / Cyanidin 3-O-sophoroside (RC00049)

## Pathways
- Anthocyanin biosynthesis (map00942)

## Enzymes
- anthocyanidin 3-O-glucoside 2''-O-glucosyltransferase (EC 2.4.1.297)

## Orthologs
- anthocyanidin 3-O-glucoside 2''-O-glucosyltransferase (K12933)
